2-(4-hydroxy-3,5-dimethylphenyl)-5-methoxy-3-methylindole
Mus musculus, Comparative Toxicogenomics Database, MeSH C063918

2-(4-hydroxy-3,5-dimethylphenyl)-5-methoxy-3-methylindole results in decreased activity of protein:
- Alox5 (PMID 7812673)

Interactions in context:
- 2-(4-hydroxy-3,5-dimethylphenyl)-5-methoxy-3-methylindole inhibits the reaction [Tetradecanoylphorbol Acetate results in increased activity of MPO protein] (PMID 7812673)
